Biosynthesis of Lenziamide B in Streptomyces sp SNJ018

Organism: Streptomyces sp SNJ018 (NCBI taxon 1931)
Biosynthetic class: NRPS, Type I (thioesterases lnzsD (Type I); release by macrolactamization [doi:10.1021/jacs.3c04699])
Locus: OR050663, positions 1-62097. Evidence linking the locus to the compound: Homology-based prediction [doi:10.1021/jacs.3c04699]
Annotation: completeness complete, quality high, entry pending.

Compounds
- Lenziamide B: C59H88N12O11, 1140.6696 Da; class Macrocyclic; moieties Piperazic acid; SMILES CN(C([C@@H](NC([C@H](C(C)C)N(C(CCNC([C@@H](N1C)C)=O)=O)C)=O)C)=O)[C@@H](CC2=CC=CC=C2)C(N[C@@H](CC(C)C)C(N(C)[C@@H](CO)C(N3[C@H](C(N([C@H](C(N[C@@H]([C@@H](C)CC)C1=O)=O)CC4=CNC5=CC=CC=C45)C)=O)CCCN3)=O)=O)=O; bioactivity: antiproliferative at 0.49 micromolar; structure evidence: NMR [doi:10.1021/jacs.3c04699]

There are two strains that produce the same derivatives. Since the two gene sequences are slightly different, both were entered separately. And I submitted new041 entry incorrectly, so I quit it.

Genes, in cluster order
- orf1 (WMP36107.1; 222 aa, - strand): ABC transporter
- orf2 (WMP36108.1; 300 aa, - strand): ABC transporter. predicted role: transport
- orf3 (WMP36109.1; 224 aa, - strand): AIM24 family protein
- orf4 (WMP36110.1; 259 aa, + strand): peptidyl-tRNA hydrolase
- orf5 (WMP36111.1; 228 aa, - strand): transposase
- orf6 (WMP36112.1; 113 aa, - strand): hypothetical protein
- orf7 (WMP36113.1; 299 aa, - strand): IS5 family transposase. predicted role: other
- orf8 (WMP36114.1; 285 aa, - strand): IS5/IS1182 family transposase
- orf9 (WMP36115.1; 70 aa, - strand): MbtH family protein. predicted role: biosynthetic, additional
- orf10 (WMP36116.1; 256 aa, - strand): thioesterase. predicted role: biosynthetic, additional; domain order Thioesterase
- orf11 (WMP36117.1; 334 aa, + strand): ParB N-terminal domain-containing protein
- lnzsA (WMP36118.1; 135 aa, - strand): aspartate 1-decarboxylase
- lnzsB (WMP36119.1; 243 aa, - strand): N-N bond formation enzyme (KtzT). predicted role: biosynthetic, additional; domains KtzT
- lnzsC (WMP36120.1; 452 aa, - strand): L-ornithine N-hydroxylase (KtzI). predicted role: biosynthetic, additional; domains Orn_monoox
- lnzsD (WMP36121.1; 12353 aa, + strand): Lenziamides core NRPS. predicted role: biosynthetic; domain order AMP-binding - PCP - Condensation_LCL - AMP-binding - nMT - PCP - Condensation_LCL - AMP-binding - PCP - Condensation_LCL - AMP-binding - nMT - PCP - Condensation_LCL - AMP-binding - PCP - Condensation_LCL - AMP-binding - nMT - PCP - Condensation_LCL - AMP-binding - PCP - Condensation_LCL - AMP-binding - nMT - PCP - Condensation_LCL - AMP-binding - PCP - Condensation_LCL - AMP-binding - nMT - PCP - Thioesterase
- orf12 (WMP36122.1; 249 aa, + strand): DUF4142 domain-containing protein
- orf13 (WMP36123.1; 442 aa, + strand): DUF692 domain-containing protein. predicted role: biosynthetic; domains DUF692
- orf14 (WMP36124.1; 346 aa, + strand): TIGR04222 domain-containing membrane protein
- orf15 (WMP36125.1; 520 aa, + strand): alpha/beta hydrolase. predicted role: biosynthetic, additional; domains PF00561
- orf16 (WMP36126.1; 242 aa, - strand): chlorite dismutase family protein
- orf17 (WMP36127.1; 487 aa, - strand): protoporphyrinogen oxidase. predicted role: biosynthetic, additional; domains DAO
- orf18 (WMP36128.1; 321 aa, + strand): DUF4349 domain-containing protein
- orf19 (WMP36129.1; 463 aa, + strand): FAD-dependent oxidoreductase. predicted role: biosynthetic, additional; domains Pyr_redox_2
- orf20 (WMP36130.1; 365 aa, - strand): uroporphyrinogen decarboxylase
- orf21 (WMP36131.1; 194 aa, + strand): DUF3000 domain-containing protein
- orf22 (WMP36132.1; 220 aa, + strand): response regulator transcription factor. predicted role: regulatory

Assembly line
Module 1 on lnzsD (NRPS type1): adenylation selecting alanine [Sequence-based prediction [doi:10.1021/jacs.3c04699]] - PCP
Module 2 on lnzsD (NRPS type1): condensation (LCL) - adenylation selecting phenylalanine [Sequence-based prediction [doi:10.1021/jacs.3c04699]] - N - PCP
Module 3 on lnzsD (NRPS type1): condensation (LCL) - adenylation selecting leucine [Sequence-based prediction [doi:10.1021/jacs.3c04699]] - PCP
Module 4 on lnzsD (NRPS type1): condensation (LCL) - adenylation selecting serine [Sequence-based prediction [doi:10.1021/jacs.3c04699]] - N - PCP
Module 5 on lnzsD (NRPS type1): condensation (LCL) - adenylation selecting L-piperazic acid [Sequence-based prediction [doi:10.1021/jacs.3c04699]] - PCP
Module 6 on lnzsD (NRPS type1): condensation - adenylation selecting tryptophan [Sequence-based prediction [doi:10.1021/jacs.3c04699]] - N - PCP
Module 7 on lnzsD (NRPS type1): condensation (LCL) - adenylation selecting isoleucine [Sequence-based prediction [doi:10.1021/jacs.3c04699]] - PCP
Module 8 on lnzsD (NRPS type1): condensation (LCL) - adenylation selecting alanine [Sequence-based prediction [doi:10.1021/jacs.3c04699]] - N - PCP
Module 9 on lnzsD (NRPS type1): condensation (LCL) - adenylation selecting Beta-alanine [Sequence-based prediction [doi:10.1021/jacs.3c04699]] - PCP
Module 10 on lnzsD (NRPS type1): condensation (LCL) - adenylation selecting valine [Sequence-based prediction [doi:10.1021/jacs.3c04699]] - N - PCP

Enzyme order: lnzsA => beta-L-alanine (NCCC(O)=O), LnzsA is an aspartate 1- decarboxylase, which catalyzes the decarboxylation of aspartate to produce β-alanine. (makes a precursor) [doi:10.1021/jacs.3c04699]
Enzyme order: lnzsC -> lnzsB => L-piperazic acid (O=C(O)[C@H]1NNCCC1), LnzsC and LnzsB are homologous to KtzI and KtzT, respectively. (makes a precursor) [doi:10.1038/nchembio.2411, doi:10.1002/cbic.201200054]
Enzyme order: lnzsD => Lenziamide B (CN(C([C@@H](NC([C@H](C(C)C)N(C(CCNC([C@@H](N1C)C)=O)=O)C)=O)C)=O)[C@@H](CC2=CC=CC=C2)C(N[C@@H](CC(C)C)C(N(C)[C@@H](CO)C(N3[C@H](C(N([C@H](C(N[C@@H]([C@@H](C)CC)C1=O)=O)CC4=CNC5=CC=CC=C45)C)=O)CCCN3)=O)=O)=O), Final product is biosynthesized by NRPS LnzsD. [doi:10.1021/jacs.3c04699]

References: doi:10.1021/jacs.3c04699, doi:10.1038/nchembio.2411, doi:10.1002/cbic.201200054